# Esm1
Organism: Mus musculus
Protein name: Endothelial cell-specific molecule 1

Receptors in cell-cell communication lists:
- Itgal (Integrin alpha-L): listed by Yuzwa 2016
- Itgal+Itgb2: listed by Baccin 2020; secreted ligand; curators' verdict: correct; PMID 16988024
- Itgb2 (Integrin beta-2): listed by Yuzwa 2016